# biochanin A,[reduced NADPH---hemoprotein reductase]:oxygen oxidoreductase (2'-hydroxylating)
KEGG reaction R06561

Equation
Biochanin A + [Reduced NADPH---hemoprotein reductase] + Oxygen <=> 2'-Hydroxybiochanin A + [Oxidized NADPH---hemoprotein reductase] + H2O

Compounds
* H2O (C00001, H2O)
* Oxygen (C00007, O2)
* Biochanin A (C00814, C16H12O5)
* [Reduced NADPH---hemoprotein reductase] (C03024)
* [Oxidized NADPH---hemoprotein reductase] (C03161)
* 2'-Hydroxybiochanin A (C12135, C16H12O6)

Substrate-product pairs
* Biochanin A / 2'-Hydroxybiochanin A (RC00046)

Pathways
* Isoflavonoid biosynthesis (map00943)

Enzymes
* isoflavone 2'-hydroxylase (EC 1.14.14.90)

Orthologs
* isoflavone/4'-methoxyisoflavone 2'-hydroxylase (CYP81E, K13260)
